RHEA:67352: rhaponticin + malonyl-CoA = 6-O-malonyl-rhaponticin + CoA

Left side:
- rhaponticin [trans-rhaponticin]: CHEBI:8824; formula C21H24O9, charge 0; SMILES COc1ccc(/C=C/c2cc(O)cc(O[C@@H]3O[C@H](CO)[C@@H](O)[C@H](O)[C@H]3O)c2)cc1O
- malonyl-CoA [malonyl-CoA(5−)]: CHEBI:57384; formula C24H33N7O19P3S, charge -5; SMILES CC(C)(COP(=O)([O-])OP(=O)([O-])OC[C@H]1O[C@@H](n2cnc3c(N)ncnc32)[C@H](O)[C@@H]1OP(=O)([O-])[O-])[C@@H](O)C(=O)NCCC(=O)NCCSC(=O)CC(=O)[O-]
Right side:
- 6-O-malonyl-rhaponticin [6-O-malonyl-trans-rhaponticin(1−)]: CHEBI:169946; formula C24H25O12, charge -1; SMILES COc1ccc(/C=C/c2cc(O)cc(O[C@@H]3O[C@H](COC(=O)CC(=O)[O-])[C@@H](O)[C@H](O)[C@H]3O)c2)cc1O
- CoA [coenzyme A(4−)]: CHEBI:57287; formula C21H32N7O16P3S, charge -4; SMILES CC(C)(COP(=O)([O-])OP(=O)([O-])OC[C@H]1O[C@@H](n2cnc3c(N)ncnc32)[C@H](O)[C@@H]1OP(=O)([O-])[O-])[C@@H](O)C(=O)NCCC(=O)NCCS
Reaction SMILES (left to right): COC1=CC=C(/C=C/C2=CC(O)=CC(O[C@@H]3O[C@H](CO)[C@@H](O)[C@H](O)[C@H]3O)=C2)C=C1O.CC(C)(COP(=O)([O-])OP(=O)([O-])OC[C@H]1O[C@@H](N2C=NC3=C2N=CN=C3N)[C@H](O)[C@@H]1OP(=O)([O-])[O-])[C@@H](O)C(=O)NCCC(=O)NCCSC(=O)CC(=O)[O-]>>COC1=CC=C(/C=C/C2=CC(O)=CC(O[C@@H]3O[C@H](COC(=O)CC(=O)[O-])[C@@H](O)[C@H](O)[C@H]3O)=C2)C=C1O.CC(C)(COP(=O)([O-])OP(=O)([O-])OC[C@H]1O[C@@H](N2C=NC3=C2N=CN=C3N)[C@H](O)[C@@H]1OP(=O)([O-])[O-])[C@@H](O)C(=O)NCCC(=O)NCCS
Status: approved, chemically balanced.

Enzymes curated in Swiss-Prot (1 proteins, 1 organisms):
- Bemisia tabaci (Sweetpotato whitefly) (Aleurodes tabaci): MAT1, Phenolic glucoside malonyltransferase 1 (P0DUQ3; physiological direction left-to-right; experimental; PMID:33770502)

Literature: PMID:33770502
